# TPP regulon

Organism: Bifidobacterium bifidum NCIMB 41171
Source: RegPrecise 3
Regulator type: RNA regulatory element
Size: 4 genes in 2 operons
Method: comparative genomics reconstruction; positions are relative to the first gene's start codon

Regulated operons:
Operon thiS-thiG
  Element: GGCGCAACCGAACGG... at -201 (score 45.5)
  thiS (BbifN4_010100006723): Sulfur carrier protein ThiS
  thiG (BbifN4_010100006718): Thiazole biosynthesis protein ThiG
Operon thiM-thiEC
  Element: GGGCACAATGCAGGG... at -102 (score 47.9)
  thiM (BbifN4_010100001942): Hydroxyethylthiazole kinase (EC 2.7.1.50)
  thiEC (BbifN4_010100001937): Thiamin-phosphate pyrophosphorylase (EC 2.5.1.3) / Thiamin biosynthesis protein ThiC

Biological process: Thiamine biosynthesis
Effector: Thiamine pyrophosphate
Regulator family: RF00059
Regulog: TPP - Bifidobacteriaceae
